EC 2.7.11.30: receptor protein serine/threonine kinase (BRENDA) (part 2 of 3)

Inhibitors (-) (continued):
- PEG10 (ancient retroviral/retrotransposon element intergrated as a single copy gene in to human chromosome 7q21, encodes two splicing varaiants PEG10-RF1 and PEG10-RF1/2, gag- and gag-pol-like proteins that interact with TGF-beta family proteins, DNA and amino acid sequence deteramination and analysis of PEG10-RF1, PEG10-RF1 inhibits ALK1 and ALK5 signaling by direct interaction, overview); Homo sapiens [Lux 2005]
- Rapamycin; Homo sapiens [Watanabe 2008]
- SB-431542; Rattus norvegicus [Kim 2008]
- SB-431542 (specific TGF-beta receptor kinase inhibitor, a potent antitumor agent for human cancers, induces anchorage-independent cell growth in TGF-beta growth-inhibited cells, and colony formation in growth-induced cells, overview); Homo sapiens [Halder 2005]
- SB-505124; Rattus norvegicus [Kim 2008]
- SB-525334; Rattus norvegicus [Kim 2008]
- SB203580; Homo sapiens [Watanabe 2008]
- SD-208; Rattus norvegicus [Kim 2008]
- SD-208 (inhibition of the TBRI kinase inhibits TGF-beta-mediated smad2 activation in hematopoietic progenitors, alleviates anemia, and stimulates hematopoiesis in vivo in bone marrow); Homo sapiens [Zhou 2008]
- SD-208 (inhibitor reduces the monocrotaline-induced increase in RV systolic pressure, but the effects on established pulmonary arterial hypertension are modest, and no convincing evidence for in vivo inhibition of TGF-beta-driven target genes is presented); Rattus norvegicus [Long 2009]
- SD-208 (selektive ALK5 kinase inhibitor); Homo sapiens [Upton 2009]
- Smad7 (inhibits induction of receptor activation/signaling by GDF-9 in vivo); Rattus norvegicus [Mazerbourg 2004]

Ki:
- 0.000028 mM for LY364947 (pH 7.5, 30°C, recombinant mutant T204D ALK5, inhibition of autophosphorylation); Homo sapiens [Peng 2005]
- 0.000037 mM for LY580276 (pH 7.5, 30°C, recombinant mutant T204D ALK5, inhibition of autophosphorylation); Homo sapiens [Peng 2005]
- 0.000038 mM for LY566578 (pH 7.5, 30°C, recombinant mutant T204D ALK5, inhibition of autophosphorylation); Homo sapiens [Peng 2005]

IC50:
- 0.000005-0.0195 mM for 4-phenyl-substituted 5,6-dihydro-4H-pyrrolo[1,2-b]pyrazole derivatives (IC50 of 0.000005-0.0195 mM); Homo sapiens [Sawyer 2004]
- 0.00003-0.000555 mM for 4-phenyl substituted pyrazole inhibitors (inhibitory potency of 4-phenyl substituted pyrazole derivatives, IC50 of 30-555 nM, overview); Homo sapiens [Peng 2005]
- 0.000031 mM for LY364947 (IC50 is 31 nM); Mus musculus [Sawyer 2004]
- 0.000034 mM for 3-((4-(6-methylpyridin-2-yl)-5-(quinolin-6-yl)-1H-imidazol-2-yl)methyl)benzamide; Rattus norvegicus [Long 2009]
- 0.00005-0.0013 mM for 4(quinolin-4-yl)-substituted 5,6-dihydro-4H-pyrrolo[1,2-b]pyrazole derivatives (IC50 of 0.00005-0.0013 mM); Homo sapiens [Sawyer 2004]
- 0.000051 mM for LY364947 (IC50 is 51 nM); Homo sapiens [Sawyer 2004]
- 0.00007 mM for LY566578 (competitive to ATP, noncompetitive to the peptide substrate, IC50 is 70 nM, mechanism); Homo sapiens [Peng 2005]
- 0.00011-0.02 mM for 4-phenyl-substituted 5,6-dihydro-4H-pyrrolo[1,2-b]pyrazole derivatives (IC50 of 0.00011-0.020 mM, overview); Mus musculus [Sawyer 2004]
- 0.00015-0.0051 mM for 4(quinolin-4-yl)-substituted 5,6-dihydro-4H-pyrrolo[1,2-b]pyrazole derivatives (IC50 of 0.00015-0.0051 mM, overview); Mus musculus [Sawyer 2004]
- 0.000175 mM for LY364947 (competitive to ATP, noncompetitive to the peptide substrate, IC50 is 175 nM, mechanism); Homo sapiens [Peng 2005]
- 0.00058 mM for LY580276 (competitive to ATP, noncompetitive to the peptide substrate, IC50 is 580 nM, mechanism); Homo sapiens [Peng 2005]

KM:
- 0.0057 mM for ATP (pH 7.5, 30°C, recombinant mutant T204D ALK5); Homo sapiens [Peng 2005]
- 0.0088 mM for ATP (pH 7.5, 30°C, recombinant wild-type ALK5); Homo sapiens [Peng 2005]
- 0.26 mM for KKVLTQMGSPSIRCS(P)SVS (pH 7.5, 30°C, recombinant wild-type ALK5); Homo sapiens [Peng 2005]
- 0.331 mM for KVLTQMGSPSVRCS(P)SMS (pH 7.5, 30°C, recombinant wild-type ALK5); Homo sapiens [Peng 2005]

Function:
- malfunction (association of ACVRL1 mutations with a vascular disease, familial pulmonary artery hypertension); Mus musculus [Mahmoud 2009]
- malfunction (hereditary hemorrhagic telangiectasia (Rendu-Osler-Weber syndrome) is an autosomal dominant disorder which is clinically characterised by recurrent epistaxis, mucocutaneous telangiectasia and visceral arteriovenous malformations, genetic linkage studies identify 2 genes primarily related to hereditary hemorrhagic telangiectasia: endoglin and activin receptor-like kinase 1, 10 different ACVRL1 mutations can be identified in 12 out of 41 hereditary hemorrhagic telangiectasia patients, including 2 deletions, 2 insertions, 1 splice site mutation and 5 missense mutations); Homo sapiens [Haneen 2009]
- malfunction (mutations in the TGF-type I receptor, activin receptor-like kinase (ALK)-1, cause hereditary hemorrhagic telangiectasia but have also been found in some cases of severe pulmonary arterial hypertension); Rattus norvegicus [Long 2009]
- malfunction (mutations in transforming growth factor-beta (TGF-beta) receptor superfamily members underlie conditions characterized by vascular dysplasia); Homo sapiens [Upton 2009]
- malfunction (reduction in SMAD7 can lead to increased sensitivity to suppressive effects of TGF-beta on hematopoiesis. SMAD7, a negative regulator of TGF-beta receptor I (TBRI) kinase is markedly decreased in a large meta-analysis of gene expression studies from myelodysplastic syndrome marrow derived CD34+ cells, SMAD7 protein is also significantly decreased in myelodysplastic syndrome marrow progenitors. The increased TGF-beta signaling due to SMAD7 reduction can be effectively inhibited by TBRI (ALK5 kinase) inhibitor LY-2157299); Homo sapiens [Zhou 2011]
- physiological function (GsSRK, a G-type lectin S-receptor-like serine/threonine protein kinase, is a positive regulator of plant tolerance to salt stress. GsSRK might be involved also in drought, and possibly other osmotic stress signaling transduction); Glycine soja [Sun 2013]
- physiological function (SMAD7 is a negative regulator of TGF-beta receptor I (TBRI) kinase. The enzyme increases Smad7 via increased TGF-beta signaling); Homo sapiens [Zhou 2011]
- physiological function (activin receptor-like-kinase 1 is a receptor for ligands of the transforming growth factor-beta family); Mus musculus [Mahmoud 2009]
- physiological function (isoforms RIPK1 and RIPK3 are involved in the injury process of chicken lungs after infection with Pasteurella multocida. The proinflammatory response involving isoforms RIPK1 and RIPK3 suggests histopathological changes associated with heterophilic granulocytes that are associated with host response to Pasteurella multocida infection in the lung); Gallus gallus [Li 2020]
- physiological function (the enzyme is involved in immune response and the activation of the nuclear factor-kappaB signaling pathways); Paralichthys olivaceus [Liu 2018]

Expression:
- (1'R,5'S,6'S)-2-(3',5'-dibromo-1',6'-dihydroxy-4'-oxocyclohex-2'-enyl) acetonitrile has no effects on TGF-beta receptor synthesis; Homo sapiens [Chen 2016]
- in endoglin +/- mice, ACVRL1 is expressed in small regions of the distal arteries where endoglin is below detectable limits, co-expression of ACVRL1 and endoglin and associated pSmad1/5/8 signalling in the endothelial cells of distal arterioles; Mus musculus [Mahmoud 2009]
- reduction of endogenous ALK1 expression significantly attenuates BMP9-mediated phosphorylation of Smad1/5 and Smad2; Homo sapiens [Upton 2009]
- the ALK1 gene is constitutively expressed in LX-2 cells and TGF-beta1 does not further increase its expression; Homo sapiens [Li 2008]
- down-regulated (down-regulation of ALK1 in LX-2 cells by the herbal compound Cpd861, cells are treated with TGF-beta1 (5 ng/ml) Cpd861 (0.1 mg/ml), TGF-beta1 (5 ng/ml) plus Cpd861 (an extract of 10 herbs traditionally applied as chinese medicine, 5 ng/ml) for 24 h to investigate the effect of Cpd861 on the TGF-beta1/ALK1 pathway); Homo sapiens [Li 2008]
- down-regulated (exposure to monocrotaline and chronic hypoxia leads to a reduction in the expression of BMPR-II mRNA in rat lungs by day 21); Rattus norvegicus [Long 2009]
- up-regulated (apoptosis activates isoforms RIPK1 and RIPK3); Gallus gallus [Li 2020]
- up-regulated (enzyme expression is increased after treatment with polyinosinic:polycytidylic acid (5.99fold 0.05 mg/ml after 4 h), peptidoglycan from Staphylococcus aureus (5.36fold at 0.05 mg/ml after 2 h), and challenge with Edwardsiella tarda (3.1fold after 2 h). The enzyme is highly expressed in earlier embryonic development, and this pattern continues to the blastula stage and reaches the peak in the morula stage. Then, the enzyme expression decreases in subsequent stages, however, it increases again in the hatching stage); Paralichthys olivaceus [Liu 2018]
- up-regulated (the enzyme is induced by salt and drought stresses and by abscisic acid, its expression increases in both roots and leaves. Abascisic acid induction of GsSRK expression does not mimic the induction obtained by salt and drought stresses, particularly in roots, which strongly indicates that GsSRK regulates plant tolerance to salt and drought stresses through an abscisic acid-independent pathway); Glycine soja [Sun 2013]

Localisation:
- cytoplasm; Paralichthys olivaceus [Liu 2018]
- membrane; Homo sapiens, Mus musculus, Rattus norvegicus [Ge 2004, Ottesen 2004, Sawyer 2004, Liu 2003, Kim 2004, Yakymovych 2004, Ungefroren 2005, Goumans 2003, Mazerbourg 2004, Halder 2005, Fink 2003]
- membrane (the isozymes all possess an extracellular domain); Schistosoma mansoni [Forrester 2004]
- membrane (transmembrane protein); Homo sapiens [Roberts 2003]
- membrane (with a cytoplasmic domain); Homo sapiens [Lux 2005]
- membrane (with a large cytoplasmic domain); Rattus norvegicus [Zhang 2006]
- membrane transmembrane protein; Homo sapiens [Harrison 2003]

Source tissue:
- ALK6 does not co-localize with gondotroph cells; Ovis aries [Young 2008]
- expression analysis of ALK7 in different cells types, overview; Rattus norvegicus [Zhang 2006]
- A-549 cell; Homo sapiens [Chen 2016]
- adult (e.g. on the dorsal surface of male parasites, and on the dorsal and ventral surfaces of female parasites); Schistosoma mansoni [Forrester 2004]
- artery; Mus musculus [Mahmoud 2009]
- AsPC-1 cell; Homo sapiens [Zhao 2008]
- blood; Paralichthys olivaceus [Liu 2018]
- blood (from patients of German origin with tentative diagnosis of hereditary hemorrhagic telangiectasia); Homo sapiens [Haneen 2009]
- blood vessel; Mus musculus [Mahmoud 2009]
- bone ALK3; Homo sapiens [Harrison 2003]
- bone marrow; Homo sapiens [Zhou 2011]
- bone marrow (CD34+ and stromal cells); Homo sapiens [Zhou 2008]
- brain; Homo sapiens, Rattus norvegicus [Roberts 2003, Zhang 2006]
- breast carcinoma cell; Homo sapiens [Ge 2004, Bueno 2008]
- BxPC-3 cell; Homo sapiens [Zhao 2008]
- BxPC-3 cell (pancreatic Smad4 null cell line, expression of Smad2 and Smad3); Homo sapiens [Fink 2003]
- Calu-6 cell (anaplastic carcinoma lung cell); Homo sapiens [Bueno 2008]
- CAPAN-2 cell; Homo sapiens [Zhao 2008]
- carcinoma cell; Homo sapiens [Halder 2005]
- CFPAC-1 cell; Homo sapiens [Zhao 2008]
- CFPAC-1 cell (pancreatic Smad4 null cell line, expression of Smad2 and Smad3); Homo sapiens [Fink 2003]
- endocardium (ALK2, nontransforming ventricular, misexpression of LAK2 in endocardial cells); Gallus gallus [Desgrosellier 2005]
- endothelium (embryonic cells); Mus musculus [Goumans 2003]
- epithelial cell; Homo sapiens [Chen 2016]
- epithelium; Gallus gallus [Desgrosellier 2005]
- FG-9307 cell; Paralichthys olivaceus [Liu 2018]
- fibroblast; Mus musculus [Sawyer 2004, Yakymovych 2004]
- gill; Paralichthys olivaceus [Liu 2018]
- granulosa cell; Rattus norvegicus [Mazerbourg 2004]
- gynecophoral canal; Schistosoma mansoni [Forrester 2004]
- head kidney (high expression); Paralichthys olivaceus [Liu 2018]
- heart (ALK2 and ALK5, atrioventricular cushion of developing heart); Gallus gallus [Desgrosellier 2005]
- heart (low ALK7 expression level); Homo sapiens [Roberts 2003]
- heart (weak expression); Paralichthys olivaceus [Liu 2018]
- hematopoietic stem cell (CD34+); Homo sapiens [Zhou 2008]
- HEP-3B cell (hepatoma cell line); Homo sapiens [Kim 2004]
- hepatic stellate cell (primary, differential TGF-beta-mediated activation of Smad2 and Smad3 in activated and non-activated cells, overview); Rattus norvegicus [Liu 2003]
- hepatoma cell; Homo sapiens [Kim 2004]
- HL-60 cell (a myeloid leukemic cell line); Homo sapiens [Xu 2008a]
- HS-5 cell; Homo sapiens [Zhou 2011]
- HS-5 cell (bone marrow stromal cells); Homo sapiens [Zhou 2008]
- HS-766T cell (pancreatic Smad4 null cell line, expression of Smad2 and Smad3); Homo sapiens [Fink 2003]
- integument (surface, primary expression of type II receptor serine/threonine kinase, SmRK2); Schistosoma mansoni [Forrester 2004]
- intestine; Paralichthys olivaceus [Liu 2018]
- IOSE-397 cell (an ovarian surface epithelial cell line); Homo sapiens [Xu 2008b]
- IOSE-398 cell (an ovarian surface epithelial cell line); Homo sapiens [Xu 2008b]
- K-562 cell; Homo sapiens [Zhou 2011]
- K-562 cell (hematopoietic cells); Homo sapiens [Zhou 2008]
- KG-1 cell (a myeloid leukemic cell line); Homo sapiens [Xu 2008a]
- kidney (high ALK7 expression level); Homo sapiens [Roberts 2003]
- leaf; Glycine soja [Sun 2013]
- liver; Homo sapiens, Paralichthys olivaceus [Roberts 2003, Liu 2018]
- liver (weak expression); Paralichthys olivaceus [Liu 2018]
- lung; Mus musculus, Gallus gallus [Mahmoud 2009, Li 2020]
- LX-2 cell; Homo sapiens [Li 2008]
- macrophage; Gallus gallus [Li 2020]
- MDA-MB-231 cell (breast carcinoma cell line, derived from malignant pleural effusions); Homo sapiens [Ge 2004]
- MDA-MB-435 cell (breast carcinoma cell line, derived from malignant pleural effusions); Homo sapiens [Ge 2004]
- MDA-MB-468 cell (breast Smad4 null cell line, expression of Smad2 and Smad3); Homo sapiens [Fink 2003]
- MEF cell (enbryonic fibroblast cell line); Mus musculus [Yakymovych 2004]
- MG-63 cell (osteosarcoma cell line); Homo sapiens [Ungefroren 2005]
- MiaPaCa-2 cell; Homo sapiens [Zhao 2008]
- MOLM-13 cell (a myelo-monocytic leukemic cell line); Homo sapiens [Xu 2008a]
- muscle; Homo sapiens [Roberts 2003]
- muscle (weakest expression); Paralichthys olivaceus [Liu 2018]
- Mv1Lu cell; Homo sapiens [Chen 2016]
- MX-1 cell (carcinoma breast cell); Homo sapiens [Bueno 2008]
- myelomonocytic leukemia cell; Homo sapiens [Xu 2008a]
- NIH-3T3 cell (fibroblast cell line); Mus musculus [Sawyer 2004]
- non-small cell lung cancer cell; Homo sapiens [Bueno 2008]
- osteosarcoma cell; Homo sapiens [Ungefroren 2005]
- OV-2008 cell (an ovarian cancer cell line); Homo sapiens [Xu 2008b]
- ovarian cancer cell; Homo sapiens [Xu 2008b]
- ovarian follicle (small antral follicle of estrogen-treated rats); Rattus norvegicus [Mazerbourg 2004]
- ovary; Rattus norvegicus [Mazerbourg 2004]
- PANC-1 cell; Homo sapiens [Zhao 2008]
- PANC-1 cell (pancreatic cancer cell line); Homo sapiens [Ungefroren 2005]
- pancreas; Rattus norvegicus [Zhang 2006]
- pancreatic beta cell; Rattus norvegicus [Zhang 2006]
- pancreatic beta cell (and beta cell lines); Homo sapiens [Watanabe 2008]
- pancreatic cancer cell; Homo sapiens [Ungefroren 2005]
- pancreatic ductal adenocarcinoma cell; Homo sapiens [Zhao 2008]
- pancreatic islet; Rattus norvegicus [Zhang 2006]
- pituitary gland (primary cell culture, immunohistochemic analysis for ALK6 detection); Ovis aries [Young 2008]
- placenta; Homo sapiens [Lux 2005]
- placenta (high ALK7 expression level, co-expression of nodal in different gestational stages); Homo sapiens [Roberts 2003]
- pulmonary artery endothelial cell; Homo sapiens [Upton 2009]
- root; Glycine soja [Sun 2013]
- schistosomulum; Schistosoma mansoni [Forrester 2004]
- seedling; Glycine soja [Sun 2013]
- spleen (highest expression); Paralichthys olivaceus [Liu 2018]
- THP-1 cell (a myelo-monocytic leukemic cell line); Homo sapiens [Xu 2008a]
- trophoblast; Homo sapiens [Roberts 2003]
- U-937 cell (a myelo-monocytic leukemic cell line); Homo sapiens [Xu 2008a]
- VACO cell (diverse VACO cell lines, Smad4 null cell lines, expression analysis of Smad2, overview); Homo sapiens [Fink 2003]
- vascular endothelial cell; Mus musculus [Mahmoud 2009]
- vasculature; Mus musculus [Mahmoud 2009]
- vein; Mus musculus [Mahmoud 2009]

Post-translational modification:
- phosphoprotein (ALK5 performs autophosphorylation, wild-type and mutant T204D enzymes); Homo sapiens [Peng 2005]

Variants:
- ALK1 mutations cause hereditary hemorrhagic telangiectasia in association with pulmonary arterial hypertension, PAH, in patients, determination of polymorphisms in Japanese pulmonary arterial hypertension patients, phenotypes, overview; Homo sapiens [Fujiwara 2008]
- activin receptor-like kinase 6 Booroola mutation enhances suppressive effects of bone morphogenetic protein 2, BMP2, BMP4, BMP6 and growth and differentiation factor-9 on FSH release from ovine primary pituitary cell cultures; Ovis aries [Young 2008]
- conferring of responsiveness to GDF-9-mediated stimulation of ALK5 and Smad3 phosphorylation in normally unresponsive COS-7 cells by overexpression of the three proteins, no responsiveness by co-expression with BMPRII receptor, expression of GDF-9 in a CAGA-luciferase reporter construct in P19 cells reveals that GDF-9 binds to BMP-activated type II receptors but its downstream actions are mediated by the type I receptor ALK5, overview, expression of ALK5 siRNA inhibits GDF-9-induced stimulation in granulosa cells; Rattus norvegicus [Mazerbourg 2004]
- construction of a truncated mutant ALK7; Homo sapiens [Roberts 2003]
- expression of HA-tagged wild-type ALK7 in rat FaO hepatoma cells and transiently of HA-tagged ALK mutant T194D in human Hep3B hepatoma cells using the adenovirus infection method, expression leads in both cases to an apoptosis-positive phenotype, expression of inactive ALK7 mutant K222R dos not cause an altered phenotype; Homo sapiens [Kim 2004]
- functional co-expression of TGF-beta and the soluble intracellular domain of the TGF-beta type I receptor in murine mammary gland epithelial cells induces transdifferentiation of epithelial cells to mesenchymal cells, overview; Homo sapiens [Ge 2004]
- knockdown of ALK5 expression in embryonic endothelial cells by antisense oligonucleotides results in inhibition of both TGF-beta-induced Smad 2 and Smad1/5 phosphorylation, an ALk5mutant defective in Smad activation rescues TGF-beta/ALK1-induced signaling in ALK5 null mutant endothelial cells; Mus musculus [Goumans 2003]
- knockout of TBRI by shRNA suppression using a lentiviral construct leads to decreased smad2 activtaion and reverses the suppressive effects of TGF-beta on hematopoiesis, overview; Homo sapiens [Zhou 2008]
- misexpression of ALK2 in nontransforming ventricular, endocardial cells causes epithelial-mesenchymal transformation, EMT, which can be decreased by overexpression of inhibitor Smad6; Gallus gallus [Desgrosellier 2005]
- A78G site-directed mutagenesis, the mutation affects binding of actividin; Homo sapiens [Harrison 2003]
- construction of a truncated dominant negative ALK4 mutant; Homo sapiens [Harrison 2003]
- D89A site-directed mutagenesis, the mutation does not affect binding of actividin; Homo sapiens [Harrison 2003]
- E74A site-directed mutagenesis, the mutation affects binding of actividin; Homo sapiens [Harrison 2003]
- E88A site-directed mutagenesis, the mutation does not affect binding of actividin; Homo sapiens [Harrison 2003]
- F82A site-directed mutagenesis, the mutation slightly affects binding of actividin; Homo sapiens [Harrison 2003]
- G79A site-directed mutagenesis, the mutation affects binding of actividin; Homo sapiens [Harrison 2003]
- H312Q (naturally occuring mutation in Japanese pulmonary arterial hypertension patients); Homo sapiens [Fujiwara 2008]
- I70A site-directed mutagenesis, the mutation of a residue from the ALK4 extracellular domain affects the binding of activin and the substantial effects of the dominant negative truncated ALK4 mutant; Homo sapiens [Harrison 2003]
- K222R (inactive mutant); Homo sapiens [Kim 2004]
- K72A site-directed mutagenesis, the mutation does not affect binding of actividin; Homo sapiens [Harrison 2003]
- K80A site-directed mutagenesis, the mutation affects binding of actividin; Homo sapiens [Harrison 2003]
- L381P (naturally occuring mutation in Japanese pulmonary arterial hypertension patients); Homo sapiens [Fujiwara 2008]
- L40A site-directed mutagenesis, the mutation of a residue from the ALK4 extracellular domain affects the binding of activin and the substantial effects of the dominant negative truncated ALK4 mutant; Homo sapiens [Harrison 2003]
- L75A site-directed mutagenesis, the mutation of a residue from the ALK4 extracellular domain affects the binding of activin and the substantial effects of the dominant negative truncated ALK4 mutant; Homo sapiens [Harrison 2003]
- L85A site-directed mutagenesis, the mutation affects binding of actividin; Homo sapiens [Harrison 2003]
- L90A site-directed mutagenesis, the mutation does not affect binding of actividin; Homo sapiens [Harrison 2003]
- M53A site-directed mutagenesis, the mutation slightly affects binding of actividin; Homo sapiens [Harrison 2003]
- P71A site-directed mutagenesis, the mutation affects binding of actividin; Homo sapiens [Harrison 2003]
- P77A site-directed mutagenesis, the mutation of a residue from the ALK4 extracellular domain affects the binding of activin and the substantial effects of the dominant negative truncated ALK4 mutant; Homo sapiens [Harrison 2003]
- P81A site-directed mutagenesis, the mutation does not affect binding of actividin; Homo sapiens [Harrison 2003]
- Q201D (constitutively active ALK1 mutant); Homo sapiens [Lux 2005]
- R479Q (naturally occuring mutation in Japanese pulmonary arterial hypertension patients); Homo sapiens [Fujiwara 2008]
- R484Q (naturally occuring mutation in Japanese pulmonary arterial hypertension patients); Homo sapiens [Fujiwara 2008]
- R91A site-directed mutagenesis, the mutation affects binding of actividin; Homo sapiens [Harrison 2003]
- S38A site-directed mutagenesis, the mutation slightly affects binding of actividin; Homo sapiens [Harrison 2003]
- S55A site-directed mutagenesis, the mutation affects binding of actividin; Homo sapiens [Harrison 2003]
- S86A site-directed mutagenesis, the mutation affects binding of actividin; Homo sapiens [Harrison 2003]
- S87A site-directed mutagenesis, the mutation affects binding of actividin; Homo sapiens [Harrison 2003]
- T194D (constitutive active ALK7 mutant); Homo sapiens [Kim 2004]
- T194D (site-directed mutagenesis of ALK7); Homo sapiens [Watanabe 2008]
- T202D (site-directed mutagenesis); Homo sapiens [Chen 2016]
- T204D (constitutively active ALK5 mutant); Homo sapiens [Peng 2005]
- T93A site-directed mutagenesis, the mutation affects binding of actividin; Homo sapiens [Harrison 2003]
- V73A site-directed mutagenesis, the mutation of a residue from the ALK4 extracellular domain affects the binding of activin and the substantial effects of the dominant negative truncated ALK4 mutant; Homo sapiens [Harrison 2003]
- V76A site-directed mutagenesis, the mutation affects binding of actividin; Homo sapiens [Harrison 2003]
- Y83A site-directed mutagenesis, the mutation affects binding of actividin; Homo sapiens [Harrison 2003]

References:
[Ge 2004] Ge, R.; Rajeev, V.; Subramanian, G.; Reiss, K.A.; Liu, D.; Higgins, L.; Joly, A.; Dugar, S.; Chakravarty, J.; Henson, M.; McEnroe, G.; Schreiner, G.; Reiss, M. Selective inhibitors of type I receptor kinase block cellular transforming growth factor-beta signaling (2004), Biochem. Pharmacol., 68, 41-50.
[Ottesen 2004] Ottesen, J.J.; Huse, M.; Sekedat, M.D.; Muir, T.W. Semisynthesis of phosphovariants of Smad2 reveals a substrate preference of the activated TbetaRI kinase (2004), Biochemistry, 43, 5698-5706.
[Peng 2005] Peng, S.B.; Yan, L.; Xia, X.; Watkins, S.A.; Brooks, H.B.; Beight, D.; Herron, D.K.; Jones, M.L.; Lampe, J.W.; McMillen, W.T.; Mort, N.; Sawyer, J.S.; Yingling, J.M. Kinetic characterization of novel pyrazole TGF-beta receptor I kinase inhibitors and their blockade of the epithelial-mesenchymal transition (2005), Biochemistry, 44, 2293-2304.
[Roberts 2003] Roberts, H.J.; Hu, S.; Qiu, Q.; Leung, P.C.; Caniggia, I.; Gruslin, A.; Tsang, B.; Peng, C. Identification of novel isoforms of activin receptor-like kinase 7 (ALK7) generated by alternative splicing and expression of ALK7 and its ligand, Nodal, in human placenta (2003), Biol. Reprod., 68, 1719-1726.
[Sawyer 2004] Sawyer, J.S.; Beight, D.W.; Britt, K.S.; Anderson, B.D.; Campbell, R.M.; Goodson, T.Jr.; Herron, D.K.; Li, H.Y.; McMillen, W.T.; Mort, N.; Parsons, S.; Smith, E.C.; Wagner, J.R.; Yan, L.; Zhang, F.; Yingling, J.M. Synthesis and activity of new aryl- and heteroaryl-substituted 5,6-dihydro-4H-pyrrolo[1,2-b]pyrazole inhibitors of the transforming growth factor-beta type I receptor kinase domain (2004), Bioorg. Med. Chem. Lett., 14, 3581-3584.
[Desgrosellier 2005] Desgrosellier, J.S.; Mundell, N.A.; McDonnell, M.A.; Moses, H.L.; Barnett, J.V. Activin receptor-like kinase 2 and Smad6 regulate epithelial-mesenchymal transformation during cardiac valve formation (2005), Dev. Biol., 280, 201-210.
[Zhang 2006] Zhang, N.; Kumar, M.; Xu, G.; Ju, W.; Yoon, T.; Xu, E.; Huang, X.; Gaisano, H.; Peng, C.; Wang, Q. Activin receptor-like kinase 7 induces apoptosis of pancreatic beta cells and beta cell lines (2006), Diabetologia, 49, 506-518.
[Liu 2003] Liu, C.; Gaca, M.D.; Swenson, E.S.; Vellucci, V.F.; Reiss, M.; Wells, R.G. Smads 2 and 3 are differentially activated by transforming growth factor-beta (TGF-beta) in quiescent and activated hepatic stellate cells. Constitutive nuclear localization of Smads in activated cells is TGF-beta-independent (2003), J. Biol. Chem., 278, 11721-11728.
[Harrison 2003] Harrison, C.A.; Gray, P.C.; Koerber, S.C.; Fischer, W.; Vale, W. Identification of a functional binding site for activin on the type I receptor ALK4 (2003), J. Biol. Chem., 278, 21129-21135.
[Kim 2004] Kim, B.C.; van Gelder, H.; Kim, T.A.; Lee, H.J.; Baik, K.G.; Chun, H.H.; Lee, D.A.; Choi, K.S.; Kim, S.J. Activin receptor-like kinase-7 induces apoptosis through activation of MAPKs in a Smad3-dependent mechanism in hepatoma cells (2004), J. Biol. Chem., 279, 28458-28465.
[Yakymovych 2004] Yakymovych, I.; Heldin, C.H.; Souchelnytskyi, S. Smad2 phosphorylation by type I receptor. Contribution of arginine 462 and cysteine 463 In the C terminus of Smad2 for specificity (2004), J. Biol. Chem., 279, 35781-35787.
[Ungefroren 2005] Ungefroren, H.; Groth, S.; Ruhnke, M.; Kalthoff, H.; Fandrich, F. Transforming growth factor-beta (TGF-beta) type I receptor/ALK5-dependent activation of the GADD45beta gene mediates the induction of biglycan expression by TGF-beta (2005), J. Biol. Chem., 280, 2644-2652.
[Lux 2005] Lux, A.; Beil, C.; Majety, M.; Barron, S.; Gallione, C.J.; Kuhn, H.M.; Berg, J.N.; Kioschis, P.; Marchuk, D.A.; Hafner, M. Human retroviral gag- and gag-pol-like proteins interact with the transforming growth factor-beta receptor activin receptor-like kinase 1 (2005), J. Biol. Chem., 280, 8482-8493.
[Forrester 2004] Forrester, S.G.; Warfel, P.W.; Pearce, E.J. Tegumental expression of a novel type II receptor serine/threonine kinase (SmRK2) in Schistosoma mansoni (2004), Mol. Biochem. Parasitol., 136, 149-156.
[Goumans 2003] Goumans, M.J.; Valdimarsdottir, G.; Itoh, S.; Lebrin, F.; Larsson, J.; Mummery, C.; Karlsson, S.; ten Dijke, P. Activin receptor-like kinase (ALK)1 is an antagonistic mediator of lateral TGFbeta/ALK5 signaling (2003), Mol. Cell, 12, 817-828.
[Mazerbourg 2004] Mazerbourg, S.; Klein, C.; Roh, J.; Kaivo-Oja, N.; Mottershead, D.G.; Korchynskyi, O.; Ritvos, O.; Hsueh, A.J. Growth differentiation factor-9 signaling is mediated by the type I receptor, activin receptor-like kinase 5 (2004), Mol. Endocrinol., 18, 653-665.
[Halder 2005] Halder, S.K.; Beauchamp, R.D.; Datta, P.K. A specific inhibitor of TGF-beta receptor kinase, SB-431542, as a potent antitumor agent for human cancers (2005), Neoplasia, 7, 509-521.
[Fink 2003] Fink, S.P.; Mikkola, D.; Willson, J.K.V.; Markowitz, S. TGF-beta-induced nuclear localization of Smad2 and Smad3 in Smad4 null cancer cell lines (2003), Oncogene, 22, 1317-1323.
[Watanabe 2008] Watanabe, R.; Shen, Z.P.; Tsuda, K.; Yamada, Y. Insulin gene is a target in activin receptor-like kinase 7 signaling pathway in pancreatic beta-cells (2008), Biochem. Biophys. Res. Commun., 377, 867-872.
[Kim 2008] Kim, D.K.; Choi, J.H.; An, Y.J.; Lee, H.S. Synthesis and biological evaluation of 5-(pyridin-2-yl)thiazoles as transforming growth factor-beta type1 receptor kinase inhibitors (2008), Bioorg. Med. Chem. Lett., 18, 2122-2127.
[Zhou 2008] Zhou, L.; Nguyen, A.N.; Sohal, D.; Ying Ma, J.; Pahanish, P.; Gundabolu, K.; Hayman, J.; Chubak, A.; Mo, Y.; Bhagat, T.D.; Das, B.; Kapoun, A.M.; Navas, T.A.; Parmar, S.; Kambhampati, S.; Pellagatti, A.; Braunchweig, I.; Zhang, Y.; Wickrema, A.; Medicherla, S.; Boultwood, J.; Platanias, L.C.; Higgins, L.S. Inhibition of the TGF-beta receptor I kinase promotes hematopoiesis in MDS (2008), Blood, 112, 3434-3443.
[Xu 2008a] Xu, Y.; Tabe, Y.; Jin, L.; Watt, J.; McQueen, T.; Ohsaka, A.; Andreeff, M.; Konopleva, M. TGF-beta receptor kinase inhibitor LY2109761 reverses the anti-apoptotic effects of TGF-beta1 in myelo-monocytic leukaemic cells co-cultured with stromal cells (2008), Br. J. Haematol., 142, 192-201.
[Fujiwara 2008] Fujiwara, M.; Yagi, H.; Matsuoka, R.; Akimoto, K.; Furutani, M.; Imamura, S.; Uehara, R.; Nakayama, T.; Takao, A.; Nakazawa, M.; Saji, T. Implications of mutations of activin receptor-like kinase 1 gene (ALK1) in addition to bone morphogenetic protein receptor II gene (BMPR2) in children with pulmonary arterial hypertension (2008), Circ. J., 72, 127-133.
[Bueno 2008] Bueno, L.; de Alwis, D.P.; Pitou, C.; Yingling, J.; Lahn, M.; Glatt, S.; Troconiz, I.F. Semi-mechanistic modelling of the tumour growth inhibitory effects of LY2157299, a new type I receptor TGF-beta kinase antagonist, in mice (2008), Eur. J. Cancer, 44, 142-150.
[Zhao 2008] Zhao, S.; Ammanamanchi, S.; Brattain, M.; Cao, L.; Thangasamy, A.; Wang, J.; Freeman, J.W. Smad4-dependent TGF-beta signaling suppresses RON receptor tyrosine kinase-dependent motility and invasion of pancreatic cancer cells (2008), J. Biol. Chem., 283, 11293-11301.
[Young 2008] Young, J.M.; Juengel, J.L.; Dodds, K.G.; Laird, M.; Dearden, P.K.; McNeilly, A.S.; McNatty, K.P.; Wilson, T. The activin receptor-like kinase 6 Booroola mutation enhances suppressive effects of bone morphogenetic protein 2 (BMP2), BMP4, BMP6 and growth and differentiation factor-9 on FSH release from ovine primary pituitary cell cultures (2008), J. Endocrinol., 196, 251-261.
[Xu 2008b] Xu, G.; Bernaudo, S.; Fu, G.; Lee, D.Y.; Yang, B.B.; Peng, C. Cyclin G2 is degraded through the ubiquitin-proteasome pathway and mediates the antiproliferative effect of activin receptor-like kinase 7 (2008), Mol. Biol. Cell, 19, 4968-4979.
[Haneen 2009] Haneen, S.; Johanna, H.; Ulrich, G.; Jens, S.S.; Frank, R.; Karl, H.; Peter, B. Mutation analysis of "Endoglin" and "Activin receptor-like kinase" genes in German patients with hereditary hemorrhagic telangiectasia and the value of rapid genotyping using an allele-specific PCR-technique (2009), BMC Med. Genet., 10, 53.
[Long 2009] Long, L.; Crosby, A.; Yang, X.; Southwood, M.; Upton, P.D.; Kim, D.K.; Morrell, N.W. Altered bone morphogenetic protein and transforming growth factor-beta signaling in rat models of pulmonary hypertension: potential for activin receptor-like kinase-5 inhibition in prevention and progression of disease (2009), Circulation, 119, 566-576.
[Upton 2009] Upton, P.D.; Davies, R.J.; Trembath, R.C.; Morrell, N.W. Bone morphogenetic protein (BMP) and activin type II receptors balance BMP9 signals mediated by activin receptor-like kinase-1 in human pulmonary artery endothelial cells (2009), J. Biol. Chem., 284, 15794-15804.
[Mahmoud 2009] Mahmoud, M.; Borthwick, G.M.; Hislop, A.A.; Arthur, H.M. Endoglin and activin receptor-like-kinase 1 are co-expressed in the distal vessels of the lung: implications for two familial vascular dysplasias, HHT and PAH (2009), Lab. Invest., 89, 15-25.
[Li 2008] Li, L.; Zhao, X.Y.; Wang, B.E. Down-regulation of transforming growth factor beta 1/activin receptor-like kinase 1 pathway gene expression by herbal compound 861 is related to deactivation of LX-2 cells (2008), World J. Gastroenterol., 14, 2894-2899.
[Zhou 2011] Zhou, L.; McMahon, C.; Bhagat, T.; Alencar, C.; Yu, Y.; Fazzari, M.; Sohal, D.; Heuck, C.; Gundabolu, K.; Ng, C.; Mo, Y.; Shen, W.; Wickrema, A.; Kong, G.; Friedman, E.; Sokol, L.; Mantzaris, I.; Mantzaris, G.; Pellagatti, A.; Boultwood, J.; Platanias, L.C.; Steidl, U.; Yan, L.; Yingling, J.M.; Lahn, M.M. Reduced SMAD7 leads to overactivation of TGF-beta signaling in MDS that can be reversed by a specific inhibitor of TGF-beta receptor I kinase (2011), Cancer Res., 71, 955-963.
[Chen 2016] Chen, C.L.; Kao, Y.C.; Yang, P.H.; Sung, P.J.; Wen, Z.H.; Chen, J.J.; Huang, Y.B.; Chen, P.Y. A small dibromotyrosine derivative purified from Pseudoceratina sp. suppresses TGF-beta responsiveness by inhibiting TGF-beta type I receptor serine/threonine kinase activity (2016), J. Cell. Biochem., 117, 2800-2814.
[Sun 2013] Sun, X.L.; Yu, Q.Y.; Tang, L.L.; Ji, W.; Bai, X.; Cai, H.; Liu, X.F.; Ding, X.D.; Zhu, Y.M. GsSRK, a G-type lectin S-receptor-like serine/threonine protein kinase, is a positive regulator of plant tolerance to salt stress (2013), J. Plant Physiol., 170, 505-515.
[Liu 2018] Liu, J.; Cao, D.; Liu, Y.; Li, Z.; Si, Y.; Wang, Z.; Zhang, Q.; Yu, H.; Wang, X. Expression and functional analysis of receptor-interacting serine/threonine kinase 2 (RIP2) in Japanese flounder (Paralichthys olivaceus) (2018), Fish Shellfish Immunol., 75, 327-335 .
[Li 2020] Li, W.; Tang, Q.; Dai, N.; Feng, W.; Xie, C.; Cheng, G.; Liu, X.; Zhang, W.; Hu, X.; Gu, C. Receptor-interacting serine/threonine kinase 1- and 3-dependent inflammation induced in lungs of chicken infected with Pasteurella multocida (2020), Sci. Rep., 10, 6340 .